MNXR163147: Metabolism (Formation/Degradation) of TyrPhetyr

Reaction: L-phenylalanine (MNXM741664) + 2 L-tyrosine (MNXM76) = Tyrosyl-Phenylalanyl-Tyrosine (MNXM744966) + 2 H2O (WATER)
Mass and charge balanced.

The same reaction in each source database:
- BiGG TYRPHETYRr (Metabolism (Formation/Degradation) of TyrPhetyr): L-Phenylalanine + 2 L-Tyrosine = 2 H2O H2O + Tyrosyl-Phenylalanyl-Tyrosine
